EC 2.7.8.7: holo-[acyl-carrier-protein] synthase (part 1 of 2)

Reaction catalysed:
- apo-[ACP] + CoA = holo-[ACP] + adenosine 3',5'-bisphosphate + H(+)
Other names: 4'-phosphopantetheinyl transferase; ACPS; acyl carrier protein holoprotein (holo-ACP) synthetase; acyl carrier protein synthase; acyl carrier protein synthetase; alphaaminoadipic semialdehyde dehydrogenase-phosphopantetheinyl transferase; holo-ACP synthase; holo-ACP synthetase; holosynthase; L-aminoadipate-semialdehyde dehydrogenase-phosphopantetheinyl transferase; P-pant transferase; PPTase
Comments:
- All polyketide synthases, fatty-acid synthases and non-ribosomal peptide synthases require post-translational modification of their constituent acyl-carrier-protein (ACP) domains to become catalytically active.
- The inactive apo-proteins are converted into their active holo-forms by transfer of the 4'-phosphopantetheinyl moiety of CoA to the sidechain hydroxy group of a conserved serine residue in each ACP domain.
- The enzyme from human can activate both the ACP domain of the human cytosolic multifunctional fatty acid synthase system (EC 2.3.1.85) and that associated with human mitochondria as well as peptidyl-carrier and acyl-carrier-proteins from prokaryotes.
- Removal of the 4-phosphopantetheinyl moiety from holo-ACP is carried out by EC 3.1.4.14.
Class: Transferases (EC 2.-.-.-) > Transferring phosphorus-containing groups (EC 2.7.-.-) > Transferases for other substituted phosphate groups (EC 2.7.8.-)
Rhea reactions: apo-[ACP] + CoA = holo-[ACP] + adenosine 3',5'-bisphosphate + H(+) (RHEA:12068)
Cofactors recorded on its proteins: Mg(2+) (576)
Pathways recorded on its proteins:
- Lipid metabolism; fatty acid biosynthesis (1)

Swiss-Prot proteins (596 in 584 organisms):
- Acholeplasma laidlawii (strain PG-8A): acpS (A9NHV3)
- Acidiphilium cryptum (strain JF-5): acpS (A5FVX4)
- Acidithiobacillus ferrooxidans (strain ATCC 23270 / DSM 14882 / CIP 104768 / NCIMB 8455) (Ferrobacillus ferrooxidans (strain ATCC 23270)): acpS (B7J9K5)
- Acidithiobacillus ferrooxidans (strain ATCC 53993 / BNL-5-31) (Leptospirillum ferrooxidans (ATCC 53993)): acpS (B5EQL7)
- Acidovorax ebreus (strain TPSY) (Diaphorobacter sp. (strain TPSY)): acpS (B9MDP1)
- Acidovorax sp. (strain JS42): acpS (A1WAW0)
- Afipia carboxidovorans (strain ATCC 49405 / DSM 1227 / KCTC 32145 / OM5) (Oligotropha carboxidovorans): acpS (B6JGF9)
- Agrobacterium fabrum (strain C58 / ATCC 33970) (Agrobacterium tumefaciens (strain C58)): acpS (Q8UGK4)
- Albidiferax ferrireducens (strain ATCC BAA-621 / DSM 15236 / T118) (Rhodoferax ferrireducens): acpS (Q21XM1)
- Aliarcobacter butzleri (strain RM4018) (Arcobacter butzleri): acpS (A8ERC0)
- Aliivibrio fischeri (strain ATCC 700601 / ES114) (Vibrio fischeri): acpS (Q5E318)
- Aliivibrio fischeri (strain MJ11) (Vibrio fischeri): acpS (B5FAG6)
- Aliivibrio salmonicida (strain LFI1238) (Vibrio salmonicida (strain LFI1238)): acpS (B6EKM5)
- Alkalilimnicola ehrlichii (strain ATCC BAA-1101 / DSM 17681 / MLHE-1): acpS (Q0A8Y7)
- Alkaliphilus metalliredigens (strain QYMF): acpS (A6TVL0)
- Alkaliphilus oremlandii (strain OhILAs) (Clostridium oremlandii (strain OhILAs)): acpS (A8MJ27)
- Alteromonas mediterranea (strain DSM 17117 / CIP 110805 / LMG 28347 / Deep ecotype): acpS (B4RXM9)
- Anaeromyxobacter dehalogenans (strain 2CP-C): acpS (Q2IHZ3)
- Anaeromyxobacter dehalogenans (strain ATCC BAA-258 / DSM 21875 / 2CP-1): acpS (B8JBG5)
- Anaeromyxobacter sp. (strain Fw109-5): acpS (A7HCT8)
- Anaeromyxobacter sp. (strain K): acpS (B4UEM2)
- Anaplasma marginale (strain Florida): acpS (B9KIC8)
- Anaplasma marginale (strain St. Maries): acpS (Q5PAZ6)
- Anaplasma phagocytophilum (strain HZ): acpS (Q2GK71)
- Anoxybacillus flavithermus (strain DSM 21510 / WK1): acpS (B7GIY1)
- Aquifex aeolicus (strain VF5): acpS (O66995)
- Aromatoleum aromaticum (strain DSM 19018 / LMG 30748 / EbN1) (Azoarcus sp. (strain EbN1)): acpS (Q5P082)
- Arthrobacter sp. (strain FB24): acpS (A0JZ20)
- Aspergillus fumigatus (strain ATCC MYA-4609 / CBS 101355 / FGSC A1100 / Af293) (Neosartorya fumigata): pptA (Q4X1W0), pptB (Q4W9R0)
- Aspergillus nidulans (strain FGSC A4 / ATCC 38163 / CBS 112.46 / NRRL 194 / M139) (Emericella nidulans): npgA (G5EB87)
- Aureobasidium melanogenum (Aureobasidium pullulans var. melanogenum): A0A223GB52
- Azoarcus olearius: acpS (A1K608)
- Azorhizobium caulinodans (strain ATCC 43989 / DSM 5975 / JCM 20966 / LMG 6465 / NBRC 14845 / NCIMB 13405 / ORS 571): acpS (A8I3B0)
- Bacillus anthracis: acpS (Q81JG3)
- Bacillus anthracis (strain A0248): acpS (C3PAT6)
- Bacillus anthracis (strain CDC 684 / NRRL 3495): acpS (C3LK79)
- Bacillus cereus (strain 03BB102): acpS (C1EU95)
- Bacillus cereus (strain AH187): acpS (B7HRY9)
- Bacillus cereus (strain AH820): acpS (B7JLE6)
- Bacillus cereus (strain ATCC 10987 / NRS 248): acpS (Q73ET8)
- Bacillus cereus (strain ATCC 14579 / DSM 31 / CCUG 7414 / JCM 2152 / NBRC 15305 / NCIMB 9373 / NCTC 2599 / NRRL B-3711): acpS (Q81IT7)
- Bacillus cereus (strain B4264): acpS (B7H4P0)
- Bacillus cereus (strain G9842): acpS (B7IU30)
- Bacillus cereus (strain Q1): acpS (B9J0N5)
- Bacillus cereus (strain ZK / E33L): acpS (Q63GX2)
- Bacillus cytotoxicus (strain DSM 22905 / CIP 110041 / 391-98 / NVH 391-98): acpS (A7GKE4)
- Bacillus mycoides (strain KBAB4) (Bacillus weihenstephanensis): acpS (A9VQF0)
- Bacillus pumilus (strain SAFR-032): acpS (A8FA63)
- Bacillus subtilis (strain 168): acpS (P96618), sfp (P39135)
- Bacillus thuringiensis (strain Al Hakam): acpS (A0R8U9)
- Bacillus thuringiensis subsp. konkukian (strain 97-27): acpS (Q6HPE3)
- Bacillus velezensis (strain DSM 23117 / BGSC 10A6 / LMG 26770 / FZB42) (Bacillus amyloliquefaciens subsp. plantarum): acpS (A7Z1L9)
- Bartonella bacilliformis (strain ATCC 35685 / KC583 / Herrer 020/F12,63): acpS (A1US34)
- Bartonella henselae (strain ATCC 49882 / DSM 28221 / CCUG 30454 / Houston 1) (Rochalimaea henselae): acpS (Q6G461)
- Bartonella quintana (strain Toulouse) (Rochalimaea quintana): acpS (Q6G084)
- Bartonella tribocorum (strain DSM 28219 / CCUG 45778 / CIP 105476 / IBS 506): acpS (A9IRM3)
- Baumannia cicadellinicola subsp. Homalodisca coagulata: acpS (Q1LTI6)
- Beijerinckia indica subsp. indica (strain ATCC 9039 / DSM 1715 / NCIMB 8712): acpS (B2II98)
- Beutenbergia cavernae (strain ATCC BAA-8 / DSM 12333 / CCUG 43141 / JCM 11478 / NBRC 16432 / NCIMB 13614 / HKI 0122): acpS (C5BZZ8)
- Bifidobacterium adolescentis (strain ATCC 15703 / DSM 20083 / NCTC 11814 / E194a): acpS (A1A005)
- Bifidobacterium animalis subsp. lactis (strain AD011): acpS (B8DVV4)
- Blochmanniella floridana: acpS (Q7VRR2)
- Blochmanniella pennsylvanica (strain BPEN): acpS (Q492D3)
- Bordetella bronchiseptica (strain ATCC BAA-588 / NCTC 13252 / RB50) (Alcaligenes bronchisepticus): acpS (Q7WH64)
- Bordetella parapertussis (strain 12822 / ATCC BAA-587 / NCTC 13253): acpS (Q7W9J6)
- Bordetella pertussis (strain Tohama I / ATCC BAA-589 / NCTC 13251): acpS (Q7VWV9)
- Borrelia garinii subsp. bavariensis (strain ATCC BAA-2496 / DSM 23469 / PBi) (Borreliella bavariensis): acpS (Q663A2)
- Borrelia hermsii (strain HS1 / DAH): acpS (B2S1J9)
- Borrelia turicatae (strain 91E135): acpS (A1QYG3)
- Borreliella afzelii (strain PKo) (Borrelia afzelii): acpS (Q0SPF4)
- Borreliella burgdorferi (strain ATCC 35210 / DSM 4680 / CIP 102532 / B31) (Borrelia burgdorferi): acpS (O51043)
- Borreliella burgdorferi (strain ZS7) (Borrelia burgdorferi): acpS (B7J0U9)
- Bradyrhizobium diazoefficiens (strain JCM 10833 / BCRC 13528 / IAM 13628 / NBRC 14792 / USDA 110): acpS (O69159)
- Bradyrhizobium sp. (strain BTAi1 / ATCC BAA-1182): acpS (A5EKL9)
- Brevibacillus brevis (strain 47 / JCM 6285 / NBRC 100599): acpS (C0ZK19)
- Brucella abortus (strain 2308): acpS (Q2YN04)
- Brucella abortus (strain S19): acpS (B2SAD7)
- Brucella abortus biovar 1 (strain 9-941): acpS (Q57E83)
- Brucella canis (strain ATCC 23365 / NCTC 10854 / RM-666): acpS (A9MA33)
- Brucella melitensis biotype 1 (strain ATCC 23456 / CCUG 17765 / NCTC 10094 / 16M): acpS (P63464)
- Brucella melitensis biotype 2 (strain ATCC 23457): acpS (C0RI01)
- Brucella ovis (strain ATCC 25840 / 63/290 / NCTC 10512): acpS (A5VPJ6)
- Brucella suis (strain ATCC 23445 / NCTC 10510): acpS (B0CKY5)
- Brucella suis biovar 1 (strain 1330): acpS (P63465)
- Buchnera aphidicola subsp. Acyrthosiphon pisum (strain 5A): acpS (B8D949)
- Buchnera aphidicola subsp. Acyrthosiphon pisum (strain APS) (Acyrthosiphon pisum symbiotic bacterium): acpS (P57344)
- Buchnera aphidicola subsp. Acyrthosiphon pisum (strain Tuc7): acpS (B8D7F3)
- Buchnera aphidicola subsp. Baizongia pistaciae (strain Bp): acpS (P59475)
- Buchnera aphidicola subsp. Cinara cedri (strain Cc): acpS (Q057R6)
- Buchnera aphidicola subsp. Schizaphis graminum (strain Sg): acpS (Q8K9R3)
- Burkholderia ambifaria (strain ATCC BAA-244 / DSM 16087 / CCUG 44356 / LMG 19182 / AMMD) (Burkholderia cepacia (strain AMMD)): acpS (Q0BH00)
- Burkholderia ambifaria (strain MC40-6): acpS (B1YVM8)
- Burkholderia cenocepacia (strain HI2424): acpS (A0K5W3)
- Burkholderia lata (strain ATCC 17760 / DSM 23089 / LMG 22485 / NCIMB 9086 / R18194 / 383): acpS (Q39I69)
- Burkholderia mallei (strain ATCC 23344): acpS (Q62LS6)
- Burkholderia mallei (strain NCTC 10229): acpS (A2S9Z9)
- Burkholderia mallei (strain NCTC 10247): acpS (A3MM38)
- Burkholderia mallei (strain SAVP1): acpS (A1V6B3)
- Burkholderia multivorans (strain ATCC 17616 / 249): acpS (A9ADD4)
- Burkholderia orbicola (strain AU 1054): acpS (Q1BXT7)
- Burkholderia orbicola (strain MC0-3): acpS (B1JYB7)
- Burkholderia pseudomallei (strain 1106a): acpS (A3NXL2)
- Burkholderia pseudomallei (strain 668): acpS (A3NBS5)
- Burkholderia pseudomallei (strain K96243): acpS (Q63S99)
- Burkholderia thailandensis (strain ATCC 700388 / DSM 13276 / CCUG 48851 / CIP 106301 / E264): acpS (Q2SXT0)
- Burkholderia vietnamiensis (strain G4 / LMG 22486) (Burkholderia cepacia (strain R1808)): acpS (A4JCR5)
- Caldanaerobacter subterraneus subsp. tengcongensis (strain DSM 15242 / JCM 11007 / NBRC 100824 / MB4) (Thermoanaerobacter tengcongensis): acpS (Q8R857)
- Caldicellulosiruptor bescii (strain ATCC BAA-1888 / DSM 6725 / KCTC 15123 / Z-1320) (Anaerocellum thermophilum): acpS (B9MKY6)
- Caldicellulosiruptor saccharolyticus (strain ATCC 43494 / DSM 8903 / Tp8T 6331): acpS (A4XIB7)
- Campylobacter concisus (strain 13826): acpS (A7ZDS5)
- Campylobacter curvus (strain 525.92): acpS (A7GY16)
- Campylobacter fetus subsp. fetus (strain 82-40): acpS (A0RPF9)
- Campylobacter hominis (strain ATCC BAA-381 / DSM 21671 / CCUG 45161 / LMG 19568 / NCTC 13146 / CH001A): acpS (A7I379)
- Campylobacter jejuni (strain RM1221): acpS (Q5HT08)
- Campylobacter jejuni subsp. doylei (strain ATCC BAA-1458 / RM4099 / 269.97): acpS (A7H5D0)
- Campylobacter jejuni subsp. jejuni serotype O:2 (strain ATCC 700819 / NCTC 11168): acpS (Q9PMP8)
- Campylobacter jejuni subsp. jejuni serotype O:23/36 (strain 81-176): acpS (A1W123)
- Campylobacter jejuni subsp. jejuni serotype O:6 (strain 81116 / NCTC 11828): acpS (A8FN84)
- Campylobacter lari (strain RM2100 / D67 / ATCC BAA-1060): acpS (B9KEZ8)
- Candida glabrata (strain ATCC 2001 / BCRC 20586 / JCM 3761 / NBRC 0622 / NRRL Y-65 / CBS 138) (Yeast) (Nakaseomyces glabratus): LYS5 (Q6FV34), PPT2 (Q6FJZ5)
- Carboxydothermus hydrogenoformans (strain ATCC BAA-161 / DSM 6008 / Z-2901): acpS (Q3AEB5)
- Caulobacter sp. (strain K31): acpS (B0T3H7)
- Caulobacter vibrioides (strain ATCC 19089 / CIP 103742 / CB 15) (Caulobacter crescentus): acpS (Q9A807)
- Caulobacter vibrioides (strain NA1000 / CB15N) (Caulobacter crescentus): acpS (B8H624)
- Cereibacter sphaeroides (strain ATCC 17023 / DSM 158 / JCM 6121 / CCUG 31486 / LMG 2827 / NBRC 12203 / NCIMB 8253 / ATH 2.4.1.) (Rhodobacter sphaeroides): acpS (Q3J5W3)
- Cereibacter sphaeroides (strain ATCC 17025 / ATH 2.4.3) (Rhodobacter sphaeroides): acpS (A4WVP7)
- Cereibacter sphaeroides (strain ATCC 17029 / ATH 2.4.9) (Rhodobacter sphaeroides): acpS (A3PGF6)
- Cereibacter sphaeroides (strain KD131 / KCTC 12085) (Rhodobacter sphaeroides): acpS (B9KSA5)
- Chelativorans sp. (strain BNC1): acpS (Q11JT0)
- Chlamydia abortus (strain DSM 27085 / S26/3) (Chlamydophila abortus): acpS (Q5L623)
- Chlamydia caviae (strain ATCC VR-813 / DSM 19441 / 03DC25 / GPIC) (Chlamydophila caviae): acpS (Q820E7)
- Chlamydia felis (strain Fe/C-56) (Chlamydophila felis): acpS (Q254H8)
- Chlamydia muridarum (strain MoPn / Nigg): acpS (Q9PKT6)
- Chlamydia pneumoniae (Chlamydophila pneumoniae): acpS (Q9Z8M5)
- Chlamydia trachomatis serovar A (strain ATCC VR-571B / DSM 19440 / HAR-13): acpS (Q3KMS0)
- Chlamydia trachomatis serovar D (strain ATCC VR-885 / DSM 19411 / UW-3/Cx): acpS (O84102)
- Chlamydia trachomatis serovar L2 (strain ATCC VR-902B / DSM 19102 / 434/Bu): acpS (B0B9K8)
- Chlamydia trachomatis serovar L2b (strain UCH-1/proctitis): acpS (B0BB87)
- Chlorobaculum parvum (strain DSM 263 / NCIMB 8327) (Chlorobium vibrioforme subsp. thiosulfatophilum): acpS (B3QR46)
- Chlorobaculum tepidum (strain ATCC 49652 / DSM 12025 / NBRC 103806 / TLS) (Chlorobium tepidum): acpS (Q8KB56)
- Chlorobium chlorochromatii (strain CaD3): acpS (Q3AU14)
- Chlorobium limicola (strain DSM 245 / NBRC 103803 / 6330): acpS (B3EGP9)
- Chlorobium luteolum (strain DSM 273 / BCRC 81028 / 2530) (Pelodictyon luteolum): acpS (Q3B672)
- Chlorobium phaeovibrioides (strain DSM 265 / 1930) (Prosthecochloris vibrioformis (strain DSM 265)): acpS (A4SCZ9)
- Chloroflexus aggregans (strain MD-66 / DSM 9485): acpS (B8G840)
- Chloroflexus aurantiacus (strain ATCC 29364 / DSM 637 / Y-400-fl): acpS (B9LIY4)
- Chloroflexus aurantiacus (strain ATCC 29366 / DSM 635 / J-10-fl): acpS (A9WE63)
- Chloroherpeton thalassium (strain ATCC 35110 / GB-78): acpS (B3QTH9)
- Chromobacterium violaceum (strain ATCC 12472 / DSM 30191 / JCM 1249 / CCUG 213 / NBRC 12614 / NCIMB 9131 / NCTC 9757 / MK): acpS (Q7NWB8)
- Citrifermentans bemidjiense (strain ATCC BAA-1014 / DSM 16622 / JCM 12645 / Bem) (Geobacter bemidjiensis): acpS (B5EI15)
- Citrobacter koseri (strain ATCC BAA-895 / CDC 4225-83 / SGSC4696): acpS (A8AD21)
- Clavibacter michiganensis subsp. michiganensis (strain NCPPB 382): acpS (A5CU72)
- Clavibacter sepedonicus (Clavibacter michiganensis subsp. sepedonicus): acpS (B0RD39)
- Clostridium acetobutylicum (strain ATCC 824 / DSM 792 / JCM 1419 / IAM 19013 / LMG 5710 / NBRC 13948 / NRRL B-527 / VKM B-1787 / 2291 / W): acpS (Q97LR5)
- Clostridium beijerinckii (strain ATCC 51743 / NCIMB 8052) (Clostridium acetobutylicum): acpS (A6M302)
- Clostridium botulinum (strain Alaska E43 / Type E3): acpS (B2V003)
- Clostridium botulinum (strain Eklund 17B / Type B): acpS (B2TQY6)
- Clostridium kluyveri (strain ATCC 8527 / DSM 555 / NBRC 12016 / NCIMB 10680 / K1): acpS (A5N379)
- Clostridium novyi (strain NT): acpS (A0PY92)
- Clostridium perfringens (strain 13 / Type A): acpS (Q8XNP1)
- Clostridium perfringens (strain ATCC 13124 / DSM 756 / JCM 1290 / NCIMB 6125 / NCTC 8237 / Type A): acpS (Q0TUE3)
- Clostridium perfringens (strain SM101 / Type A): acpS (Q0SW89)
- Clostridium tetani (strain Massachusetts / E88): acpS (Q890W8)
- Coprothermobacter proteolyticus (strain ATCC 35245 / DSM 5265 / OCM 4 / BT): acpS (B5Y8E2)
- Corynebacterium efficiens (strain DSM 44549 / YS-314 / AJ 12310 / JCM 11189 / NBRC 100395): acpS (Q8FMW0)
- Corynebacterium glutamicum (strain ATCC 13032 / DSM 20300 / JCM 1318 / BCRC 11384 / CCUG 27702 / LMG 3730 / NBRC 12168 / NCIMB 10025 / NRRL B-2784 / 534): acpS (Q8NMS4)
- Corynebacterium glutamicum (strain R): acpS (A4QGP6)
- Cronobacter sakazakii (strain ATCC BAA-894) (Enterobacter sakazakii): acpS (A7MH03)
- Cupriavidus metallidurans (strain ATCC 43123 / DSM 2839 / NBRC 102507 / CH34) (Ralstonia metallidurans): acpS (Q1LKN5)
- Cupriavidus necator (strain ATCC 17699 / DSM 428 / KCTC 22496 / NCIMB 10442 / H16 / Stanier 337) (Ralstonia eutropha): acpS (Q0K8N7)
- Cupriavidus pinatubonensis (strain JMP 134 / LMG 1197) (Cupriavidus necator (strain JMP 134)): acpS (Q46Z22)
- Cupriavidus taiwanensis (strain DSM 17343 / BCRC 17206 / CCUG 44338 / CIP 107171 / LMG 19424 / R1) (Ralstonia taiwanensis (strain LMG 19424)): acpS (B3R1Z5)
- Cutibacterium acnes (strain DSM 16379 / KPA171202) (Propionibacterium acnes): acpS (Q6A6U0)
- Cytophaga hutchinsonii (strain ATCC 33406 / DSM 1761 / CIP 103989 / NBRC 15051 / NCIMB 9469 / D465): acpS (Q11T75)
- Dechloromonas aromatica (strain RCB): acpS (Q47EF3)
- Dehalococcoides mccartyi (strain ATCC BAA-2100 / JCM 16839 / KCTC 5957 / BAV1): acpS (A5FS12)
- Dehalococcoides mccartyi (strain ATCC BAA-2266 / KCTC 15142 / 195) (Dehalococcoides ethenogenes (strain 195)): acpS (Q3Z9B0)
- Dehalococcoides mccartyi (strain CBDB1): acpS (Q3ZZK3)
- Deinococcus deserti (strain DSM 17065 / CIP 109153 / LMG 22923 / VCD115): acpS (C1D023)
- Deinococcus radiodurans (strain ATCC 13939 / DSM 20539 / JCM 16871 / CCUG 27074 / LMG 4051 / NBRC 15346 / NCIMB 9279 / VKM B-1422 / R1): acpS (Q9RXR0)
- Delftia acidovorans (strain DSM 14801 / SPH-1): acpS (A9BNJ1)
- Desulforamulus reducens (strain ATCC BAA-1160 / DSM 100696 / MI-1) (Desulfotomaculum reducens): acpS (A4J8G9)
- Desulforudis audaxviator (strain MP104C): acpS (B1I1U5)
- Desulfovibrio desulfuricans (strain ATCC 27774 / DSM 6949 / MB): acpS (B8IZX1)
- Dinoroseobacter shibae (strain DSM 16493 / NCIMB 14021 / DFL 12): acpS (A8LLD7)
- Edwardsiella ictaluri (strain 93-146): acpS (C5B8X8)
- Ehrlichia canis (strain Jake): acpS (Q3YSD5)
- Ehrlichia chaffeensis (strain ATCC CRL-10679 / Arkansas): acpS (Q2GG91)
- Ehrlichia ruminantium (strain Gardel): acpS (Q5FHL6)
- Ehrlichia ruminantium (strain Welgevonden): acpS (Q5HBI7)
- Enterobacter sp. (strain 638): acpS (A4WDD4)
- Enterococcus faecalis (strain ATCC 700802 / V583): acpS (Q820V0)
- Eremothecium gossypii (strain ATCC 10895 / CBS 109.51 / FGSC 9923 / NRRL Y-1056) (Yeast) (Ashbya gossypii): LYS5 (Q74Z24), PPT2 (Q75BZ1)
- Erwinia tasmaniensis (strain DSM 17950 / CFBP 7177 / CIP 109463 / NCPPB 4357 / Et1/99): acpS (B2VEA7)
- Erythrobacter litoralis (strain HTCC2594): acpS (Q2NCF7)
- Escherichia coli (strain 55989 / EAEC): acpS (B7LDF6)
- Escherichia coli (strain ATCC 8739 / DSM 1576 / NBRC 3972 / NCIMB 8545 / WDCM 00012 / Crooks): acpS (B1IVR4)
- Escherichia coli (strain K12 / MC4100 / BW2952): acpS (C4ZYI6)
- Escherichia coli (strain K12): acpS (P24224), acpT (P37623)
- Escherichia coli (strain SE11): acpS (B6I5D7)
- Escherichia coli (strain SMS-3-5 / SECEC): acpS (B1LP76)
- Escherichia coli (strain UTI89 / UPEC): acpS (Q1R8H0)
- Escherichia coli O127:H6 (strain E2348/69 / EPEC): acpS (B7UH03)
- Escherichia coli O139:H28 (strain E24377A / ETEC): acpS (A7ZQ07)
- Escherichia coli O157:H7: acpS2 (Q8XAN7), acpS (Q8XA39), acpT (Q8X5U4)
- Escherichia coli O17:K52:H18 (strain UMN026 / ExPEC): acpS (B7N6F1)
- Escherichia coli O1:K1 / APEC: acpS (A1AE93)
- Escherichia coli O45:K1 (strain S88 / ExPEC): acpS (B7MIP8)
- Escherichia coli O6:H1 (strain CFT073 / ATCC 700928 / UPEC): acpS (Q8FF19)
- Escherichia coli O6:K15:H31 (strain 536 / UPEC): acpS (Q0TES5)
- Escherichia coli O7:K1 (strain IAI39 / ExPEC): acpS (B7NRL6)
- Escherichia coli O8 (strain IAI1): acpS (B7M8H6)
- Escherichia coli O81 (strain ED1a): acpS (B7MYJ4)
- Escherichia coli O9:H4 (strain HS): acpS (A8A373)
- Escherichia fergusonii (strain ATCC 35469 / DSM 13698 / CCUG 18766 / IAM 14443 / JCM 21226 / LMG 7866 / NBRC 102419 / NCTC 12128 / CDC 0568-73): acpS (B7LV01)
- Exiguobacterium artemiae (strain DSM 17290 / CCUG 55495 / CIP 109462 / JCM 13490 / 255-15) (Exiguobacterium sibiricum): acpS (B1YF32)
- Exiguobacterium sp. (strain ATCC BAA-1283 / AT1b): acpS (C4L132)
- Finegoldia magna (strain ATCC 29328 / DSM 20472 / WAL 2508) (Peptostreptococcus magnus): acpS (B0S2M4)
- Frankia alni (strain DSM 45986 / CECT 9034 / ACN14a): acpS (Q0RRN3)
- Frankia casuarinae (strain DSM 45818 / CECT 9043 / HFP020203 / CcI3): acpS (Q2JFD8)
- Fusarium mangiferae (Mango malformation disease fungus): PPT1 (A0A1L7T8M0)
- Fusobacterium nucleatum subsp. nucleatum (strain ATCC 25586 / DSM 15643 / BCRC 10681 / CIP 101130 / JCM 8532 / KCTC 2640 / LMG 13131 / VPI 4355): acpS (Q8RDZ7)
- Geobacillus kaustophilus (strain HTA426): acpS (Q5L3G7)
- Geobacillus sp. (strain WCH70): acpS (C5D4D1)
- Geobacillus thermodenitrificans (strain NG80-2): acpS (A4IJT3)
- Geobacter metallireducens (strain ATCC 53774 / DSM 7210 / GS-15): acpS (Q39UG1)
- Geobacter sp. (strain M21): acpS (C6E2U2)
- Geobacter sulfurreducens (strain ATCC 51573 / DSM 12127 / PCA): acpS (Q74C71)
- Geotalea daltonii (strain DSM 22248 / JCM 15807 / FRC-32) (Geobacter daltonii): acpS (B9M2U0)
- Gloeobacter violaceus (strain ATCC 29082 / PCC 7421): acpS (Q7NE72)
- Gluconobacter oxydans (strain 621H) (Gluconobacter suboxydans): acpS (Q5FPZ9)
- Granulibacter bethesdensis (strain ATCC BAA-1260 / CGDNIH1): acpS (Q0BTG4)
- Halalkalibacterium halodurans (strain ATCC BAA-125 / DSM 18197 / FERM 7344 / JCM 9153 / C-125) (Bacillus halodurans): acpS (Q9KFG1)
- Halorhodospira halophila (strain DSM 244 / SL1) (Ectothiorhodospira halophila (strain DSM 244 / SL1)): acpS (A1WT13)
- Halothermothrix orenii (strain H 168 / OCM 544 / DSM 9562): acpS (B8D0V9)
- Hamiltonella defensa subsp. Acyrthosiphon pisum (strain 5AT): acpS (C4K8H4)
- Helicobacter acinonychis (strain Sheeba): acpS (Q17XL2)
- Helicobacter pylori (strain ATCC 700392 / 26695) (Campylobacter pylori): acpS (O25488)
- Helicobacter pylori (strain DSM 105292 / G27): acpS (B5Z7H0)
- Helicobacter pylori (strain HPAG1): acpS (Q1CT62)
- Helicobacter pylori (strain J99 / ATCC 700824) (Campylobacter pylori J99): acpS (Q9ZL36)
- Helicobacter pylori (strain P12): acpS (B6JM38)
- Herminiimonas arsenicoxydans: acpS (A4G6R4)
- Herpetosiphon aurantiacus (strain ATCC 23779 / DSM 785 / 114-95): acpS (A9B2B6)
- Homo sapiens (Human): AASDHPPT (Q9NRN7)
- Hydrogenobaculum sp. (strain Y04AAS1): acpS (B4U7U7)
- Hydrogenovibrio crunogenus (strain DSM 25203 / XCL-2) (Thiomicrospira crunogena): acpS (Q31HN9)
- Hyphomonas neptunium (strain ATCC 15444): acpS (Q0C3U0)
- Idiomarina loihiensis (strain ATCC BAA-735 / DSM 15497 / L2-TR): acpS (Q5R110)
- Jannaschia sp. (strain CCS1): acpS (Q28V25)
- Janthinobacterium sp. (strain Marseille) (Minibacterium massiliensis): acpS (A6SXR7)
- Kineococcus radiotolerans (strain ATCC BAA-149 / DSM 14245 / SRS30216): acpS (A6W5X5)
- Klebsiella pneumoniae subsp. pneumoniae (strain ATCC 700721 / MGH 78578): acpS (A6TCH7)
- Klebsiella variicola (strain 342) (Klebsiella pneumoniae): acpS (B5XNH4)
- Kocuria rhizophila (strain ATCC 9341 / DSM 348 / NBRC 103217 / DC2201): acpS (B2GJ30)
- Koribacter versatilis (strain Ellin345): acpS (Q1IHY2)
- Lachnoclostridium phytofermentans (strain ATCC 700394 / DSM 18823 / ISDg) (Clostridium phytofermentans): acpS (A9KLF9)
- Lacticaseibacillus casei (strain BL23) (Lactobacillus casei): acpS (B3WAR1)
- Lacticaseibacillus paracasei (strain ATCC 334 / BCRC 17002 / CCUG 31169 / CIP 107868 / KCTC 3260 / NRRL B-441) (Lactobacillus paracasei): acpS (Q034T8)
- Lactiplantibacillus plantarum (strain ATCC BAA-793 / NCIMB 8826 / WCFS1) (Lactobacillus plantarum): acpS (Q88Z44)
- Lactobacillus acidophilus (strain ATCC 700396 / NCK56 / N2 / NCFM): acpS (Q5FMB3)
- Lactobacillus delbrueckii subsp. bulgaricus (strain ATCC 11842 / DSM 20081 / BCRC 10696 / JCM 1002 / NBRC 13953 / NCIMB 11778 / NCTC 12712 / WDCM 00102 / Lb 14): acpS (Q1GBP7)
- Lactobacillus delbrueckii subsp. bulgaricus (strain ATCC BAA-365 / Lb-18): acpS (Q04C46)
- Lactobacillus helveticus (strain DPC 4571): acpS (A8YXI2)
- Lactobacillus johnsonii (strain CNCM I-12250 / La1 / NCC 533): acpS (Q74LB3)
- Lactococcus lactis subsp. cremoris (strain MG1363): acpS (A2RLV5)
- Lactococcus lactis subsp. cremoris (strain SK11): acpS (Q030B5)
- Lactococcus lactis subsp. lactis (strain IL1403) (Streptococcus lactis): acpS (Q9CH95)
- Laribacter hongkongensis (strain HLHK9): acpS (C1D7L8)
- Latilactobacillus sakei subsp. sakei (strain 23K) (Lactobacillus sakei subsp. sakei): acpS (Q38V63)
- Leifsonia xyli subsp. xyli (strain CTCB07): acpS (Q6AD33)
- Leptospira biflexa serovar Patoc (strain Patoc 1 / ATCC 23582 / Paris): acpS (B0SM94)
- Leptospira biflexa serovar Patoc (strain Patoc 1 / Ames): acpS (B0SE17)
- Leptospira borgpetersenii serovar Hardjo-bovis (strain JB197): acpS (Q04U76)
- Leptospira borgpetersenii serovar Hardjo-bovis (strain L550): acpS (Q053N9)
- Leptospira interrogans serogroup Icterohaemorrhagiae serovar Lai (strain 56601): acpS (Q8F136)
- Leptospira interrogans serogroup Icterohaemorrhagiae serovar copenhageni (strain Fiocruz L1-130): acpS (Q72U18)
- Leptothrix cholodnii (strain ATCC 51168 / LMG 8142 / SP-6) (Leptothrix discophora (strain SP-6)): acpS (B1XZM3)
- Leuconostoc citreum (strain KM20): acpS (B1MX05)
- Leuconostoc mesenteroides subsp. mesenteroides (strain ATCC 8293 / DSM 20343 / BCRC 11652 / CCM 1803 / JCM 6124 / NCDO 523 / NBRC 100496 / NCIMB 8023 / NCTC 12954 / NRRL B-1118 / 37Y): acpS (Q03V72)
